Pathway figure: Research advances and prospects of legume lectins
Paper: Research advances and prospects of legume lectins. Rajan Katoch, et al. J Biosci. 2021;46(4):104. PMC8608583, F1
Candidate Homo sapiens genes, from OCR of the figure and alias matching: CCL16, ATP8A2, WDTC1, TXK, DECR1, MAPK1, MAPK3, MAPK11, MAPK12, MAPK13, MAPK14, MAPK8, MAPK9, MAPK10, ADM, YME1L1

Caption: Lectin mediated signalling in plant defense. (The binding of lectin domains with PAMP’s or DAMP’s at cell surface starts an intracellular signaling pathway, which includes downstream proteins phosphorylation cascade, activation of transcription factors, and ultimately regulation of stress-responsive genes. Nucleocytoplasmic lectins bind with intracellular effectors and generate defense response).
